# nitrofurantoin
Type: synthetic organic, approved drug

Targets:
- mitochondrial pyruvate carrier 1 like [MPC1L] (inhibitor, inhibition; pIC50 5.5; human; PMID 35278701)
- mitochondrial pyruvate carrier 2 [MPC2] (inhibitor, inhibition; pIC50 5.5; human; PMID 35278701)